Regulon: PaaR2 regulon
Species: Deinococcus geothermalis DSM 11300
Database: RegPrecise 3
Biological process: Phenylacetic acid degradation
Effector: Phenylacetyl-CoA
Regulator family: TetR
Regulator locus tag: Dgeo_0117
Regulog: PaaR2 - Deinococcus-Thermus
Regulator type: Transcription factor
Regulation mode: repressor
Size: 14 genes in 8 operons
Method: comparative genomics reconstruction; positions are relative to the first gene's start codon

Regulated operons:
- bkdA1-bkdA2-DR0031-bkdB. Site: CTAACGAGCGTTAGCTAG at -90 (score 6.2). Genes: bkdA1 (Dgeo_2338): Branched-chain alpha-keto acid dehydrogenase, E1 component, alpha subunit (EC 1.2.4.4); bkdA2 (Dgeo_2339): Branched-chain alpha-keto acid dehydrogenase, E1 component, beta subunit (EC 1.2.4.4); DR0031 (Dgeo_2340): hypothetical protein; bkdB (Dgeo_2341): Dihydrolipoamide acyltransferase component of branched-chain alpha-keto acid dehydrogenase complex (EC 2.3.1.168).
- accB-accC. Site: CTAACGACCGTTCGGGAG at -89 (score 5.3). Genes: accB (Dgeo_0467): Biotin carboxyl carrier protein of acetyl-CoA carboxylase; accC (Dgeo_0466): Biotin carboxylase of acetyl-CoA carboxylase (EC 6.3.4.14).
- paaR. Site: CAAACGGACGTTCACTTG at -61 (score 4.8). Genes: paaR (Dgeo_0117): Transcriptional regulator of phenylacetic acid degradation, TetR family.
- hmgcL-maoC. Site: CCAACGAACGCTTGTTTG at -35 (score 5.6). Genes: hmgcL (Dgeo_1253): Hydroxymethylglutaryl-CoA lyase (EC 4.1.3.4); maoC (Dgeo_1254): enoyl-CoA hydratase-like enzyme.
- mcm. Site: CTAACGAGCGTTTGTTTC at -38 (score 6.1). Genes: mcm (Dgeo_0862): Methylmalonyl-CoA mutase (EC 5.4.99.2).
- bcd2. Site: CTAACAAGCGTTTGGTAG at -27 (score 6.2). Genes: bcd2 (Dgeo_1179): Butyryl-CoA dehydrogenase (EC 1.3.99.2).
- mcm2. Site: CTAACGTGCGTTCGTTCG at -55 (score 5.7). Genes: mcm2 (Dgeo_1320): Methylmalonyl-CoA mutase (EC 5.4.99.2).
- pccB-bcd. Site: CTAACGGGCGTTTGTTAG at -31 (score 6.4). Genes: pccB (Dgeo_0811): Propionyl-CoA carboxylase (EC 6.4.1.3); bcd (Dgeo_0812): Butyryl-CoA dehydrogenase (EC 1.3.8.1).
